GDP-L-galactose biosynthesis

2 reactions in ModelSEED biochemistry, ordered through shared intermediates.

1. GDP-mannose 3,5-epimerase (rxn00643): GDP-mannose <=> GDP-L-galactose. EC 5.1.3.18; dG'0 0.4 +/- 0.0 kcal/mol (openTECR)
2. R07672 (rxn07487): GDP-mannose <=> GDP-L-gulose. EC 5.1.3.-, 5.1.3.18; dG'0 -0.4 +/- 0.0 kcal/mol (openTECR)

Classes: GDP-sugar Biosynthesis; Ascorbate Biosynthesis; Sugar Nucleotide Biosynthesis; Sugar Biosynthesis; Vitamin Biosynthesis; Carbohydrate Biosynthesis; Cofactor, Prosthetic Group, Electron Carrier, and Vitamin Biosynthesis